Ligand: Notch homolog 2 (NOTCH2)
Organism: Homo sapiens

Receptors in cell-cell communication lists:
1. JAG 1/2: listed by Kirouac 2010